Organism: Mannheimia succiniciproducens (strain KCTC 0769BP / MBEL55E)

Sub-pathway: precorrin-2 from uroporphyrinogen III
Step 1 of 1: Siroheme synthase, gene cysG (MS1254), UniProt Q65T49, EC 2.1.1.107, 1.3.1.76, 4.99.1.4
  uroporphyrinogen III + 2 S-adenosyl-L-methionine = precorrin-2 + 2 S-adenosyl-L-homocysteine + H(+) [RHEA:32459]
  precorrin-2 + NAD(+) = sirohydrochlorin + NADH + 2 H(+) [RHEA:15613]
  siroheme + 2 H(+) = sirohydrochlorin + Fe(2+) [RHEA:24360]
  Evidence for the pathway: by sequence model

Sub-pathway: sirohydrochlorin from precorrin-2
Step 1 of 1: Siroheme synthase, gene cysG (MS1254), UniProt Q65T49, EC 2.1.1.107, 1.3.1.76, 4.99.1.4
  uroporphyrinogen III + 2 S-adenosyl-L-methionine = precorrin-2 + 2 S-adenosyl-L-homocysteine + H(+) [RHEA:32459]
  precorrin-2 + NAD(+) = sirohydrochlorin + NADH + 2 H(+) [RHEA:15613]
  siroheme + 2 H(+) = sirohydrochlorin + Fe(2+) [RHEA:24360]
  Evidence for the pathway: by sequence model

Pathway: adenosylcobalamin biosynthesis (cofactor biosynthesis) in Mannheimia succiniciproducens (strain KCTC 0769BP / MBEL55E).
